Reaction catalysed:
- a 1,2-diacyl-sn-glycero-3-phospho-(1D-myo-inositol-4,5-bisphosphate) + H2O = a 1,2-diacyl-sn-glycero-3-phospho-(1D-myo-inositol-5-phosphate) + phosphate
Rhea reactions: a 1,2-diacyl-sn-glycero-3-phospho-(1D-myo-inositol-4,5-bisphosphate) + H2O = a 1,2-diacyl-sn-glycero-3-phospho-(1D-myo-inositol-5-phosphate) + phosphate (RHEA:25674)

Swiss-Prot proteins (15 in 10 organisms):
- Bos taurus (Bovine): PIP4P2 (Q3SZ48)
- Danio rerio (Zebrafish) (Brachydanio rerio): tmem55ba (Q32PR0), tmem55bb (Q66I51)
- Homo sapiens (Human): PIP4P1 (Q86T03), PIP4P2 (Q8N4L2)
- Macaca fascicularis (Crab-eating macaque) (Cynomolgus monkey): PIP4P1 (Q4R6W2)
- Mus musculus (Mouse): Pip4p1 (Q3TWL2), Pip4p2 (Q9CZX7)
- Rattus norvegicus (Rat): Pip4p1 (Q5PPM8), Pip4p2 (Q4V888)
- Shigella flexneri: ipgD (Q07566)
- Shigella sonnei: ipgD (Q55286)
- Xenopus laevis (African clawed frog): pip4p1 (Q5XKA6), pip4p2 (Q5EAU3)
- Xenopus tropicalis (Western clawed frog) (Silurana tropicalis): pip4p2 (Q6DIE4)

This is EC 3.1.3.78, phosphatidylinositol-4,5-bisphosphate 4-phosphatase.
Other names: PtdIns-4,5-P2 4-phosphatase
Class: Hydrolases (EC 3.-.-.-) > Acting on ester bonds (EC 3.1.-.-) > Phosphoric monoester hydrolases (EC 3.1.3.-)
Comments:
- Two pathways exist in mammalian cells to degrade 1-phosphatidyl-1D-myo-inositol 4,5-bisphosphate [PtdIns(4,5)P2].
- One is catalyzed by this enzyme and the other by EC 3.1.3.36, where the product is PtdIns4P.
- The enzyme from human is specific for PtdIns(4,5)P2 as substrate, as it cannot use PtdIns(3,4,5)P3, PtdIns(3,4)P2, PtdIns(3,5)P2, PtdIns5P, PtdIns4P or PtdIns3P.
- In humans, the enzyme is localized to late endosomal/lysosomal membranes.
- It can control nuclear levels of PtdIns5P and thereby control p53-dependent apoptosis.
- Formerly EC 3.1.3.n3.
